Caption: Salinomycin (SAL) and gefitinib (GEF) acted together to enhance production of reactive oxygen species (ROS), loss of mitochondrial membrane potential (MMP) and lysosomal membrane potential (LMP). The ROS production induced by GEF and SAL contributed loss of LMP and MMP. SAL and GEF cooperated to trigger LMP and cytoplasmic release of cathepsin B and D. And then, cytoplasmic cathepsin B and D contributed to the loss of MMP and caspase-independent cell death. Moreover, cytoplasmic cathepsin B and D enhanced cyto-c (cytochrome c) translocation into the cytosol and induced subsequently caspase-3 dependent cell apoptosis. Additionally, the two drugs cooperated to trigger mitochondrial permeability, which contributed to the loss of LMP.
Paper: Synergistic induction of apoptosis by salinomycin and gefitinib through lysosomal and mitochondrial dependent pathway overcomes gefitinib resistance in colorectal cancer. Zheng-Zhi Zou, et al. Oncotarget. 2017 Apr 4;8(14):22414-22432. PMC5410233, F9
Pathway figure: Synergistic induction of apoptosis by salinomycin and gefitinib through lysosomal and mitochondrial dependent pathway overcomes gefitinib resistance in colorectal cancer
